Complex: Heterotrimeric G protein complex (GNAI1, GNB4, GNG4)
Species: Homo sapiens
Database: CORUM
Synonyms: GNAI1-GNB4-GNG4 complex; G protein alpha-beta-gamma trimer; G-protein alphai1-beta4-gamma4 complex
Functions: heterotrimeric G-protein complex; signal transduction; regulation of G protein-coupled receptor signaling pathway
Cell line: Sf9 cells
Purification: coimmunoprecipitation
Reference: PMID 25733868

Subunits (3):
- GNG4 (G protein subunit gamma 4): Guanine nucleotide-binding protein G(I)/G(S)/G(O) subunit gamma-4
- GNAI1 (G protein subunit alpha i1): Guanine nucleotide-binding protein G(i) subunit alpha-1
- GNB4 (G protein subunit beta 4): Guanine nucleotide-binding protein subunit beta-4
